L-threonine = 2-aminobut-2-enoate + H2O
Rhea reaction RHEA:40675

Participants:
- L-threonine [L-threonine zwitterion]: CHEBI:57926; formula C4H9NO3, charge 0; SMILES C[C@@H](O)[C@H]([NH3+])C(=O)[O-]
- 2-aminobut-2-enoate [2-aminobut-2-enoic acid zwitterion]: CHEBI:48306; formula C4H7NO2, charge 0; SMILES CC=C([NH3+])C(=O)[O-]
- H2O [water]: CHEBI:15377; formula H2O, charge 0; SMILES O
Reaction SMILES (left to right): C[C@@H](O)[C@H]([NH3+])C(=O)[O-]>>[H]C(C)=C([NH3+])C(=O)[O-].[H]O[H]
Status: approved, chemically balanced.
Cross-references: EcoCyc RXN-15122; MetaCyc RXN-15122
Comment: RHEA:40675 part of RHEA:22108

Literature: PMID:22094463, PMID:18245290, PMID:17046821, PMID:3289762, PMID:18342636
